Organism: Diaporthe amygdali (Fusicoccum amygdali)

Sub-pathway: geranylgeranyl diphosphate from farnesyl diphosphate and isopentenyl diphosphate
Step 1 of 1: Geranylgeranyl pyrophosphate synthase A, gene GGS-A, UniProt B2DBE8, EC 2.5.1.29, 2.5.1.10
  isopentenyl diphosphate + (2E)-geranyl diphosphate = (2E,6E)-farnesyl diphosphate + diphosphate [RHEA:19361] PMID:18391465
  isopentenyl diphosphate + (2E,6E)-farnesyl diphosphate = (2E,6E,10E)-geranylgeranyl diphosphate + diphosphate [RHEA:17653] PMID:18391465
  Cofactors: Mg(2+)
  Location: Cytoplasm
Step 1 of 1: Geranylgeranyl pyrophosphate synthase D, gene GGS-D, UniProt B2DBE9, EC 2.5.1.1, 2.5.1.29, 2.5.1.10
  isopentenyl diphosphate + dimethylallyl diphosphate = (2E)-geranyl diphosphate + diphosphate [RHEA:22408] PMID:18391465
  isopentenyl diphosphate + (2E)-geranyl diphosphate = (2E,6E)-farnesyl diphosphate + diphosphate [RHEA:19361] PMID:18391465
  isopentenyl diphosphate + (2E,6E)-farnesyl diphosphate = (2E,6E,10E)-geranylgeranyl diphosphate + diphosphate [RHEA:17653] PMID:18391465
  Cofactors: Mg(2+)
  Location: Cytoplasm
  Function: Catalyzes the trans-addition of the 3 molecules of isopentenyl diphosphate (IPP) onto dimethylallyl diphosphate (DMAPP) to form geranylgeranyl pyrophosphate (GGDP).

Pathway: geranylgeranyl diphosphate biosynthesis (isoprenoid biosynthesis) in Diaporthe amygdali (Fusicoccum amygdali).
